ICI 164384
Anolis carolinensis, Comparative Toxicogenomics Database, MeSH C051781

ICI 164384 binds to protein:
- ESR1 (PMID 11162928)
